Data on one enzyme class from the literature (BRENDA) (part 11 of 15)
Reaction: a (5-L-glutamyl)-peptide + an amino acid = a peptide + a 5-L-glutamyl amino acid
Substrates and products in Proteus mirabilis: (5-L-glutamyl)-peptide + acceptor + H+ -> peptide + 5-L-glutamyl amino acid (concurrent reaction: hydrolase reaction with H2O as acceptor) [Nakayama 1984]; (5-L-glutamyl)-peptide + acceptor + H+ -> peptide + 5-L-glutamyl amino acid (acceptors are amino acids or dipeptides) [Nakayama 1984]; (5-L-glutamyl)-peptide + acceptor + H+ -> peptide + 5-L-glutamyl amino acid (concurrent reaction: autotranspeptidation with another donor molecule as acceptor) [Nakayama 1984]; (5-L-glutamyl)-peptide + acceptor + H+ -> peptide + 5-L-glutamyl amino acid (acceptor specificity, overview) [Nakayama 1984]; (5-L-glutamyl)-peptide + acceptor + H+ -> peptide + 5-L-glutamyl amino acid (donor specificity, overview) [Nakayama 1984]; 5-L-glutamyl-4-nitroanilide + glycylglycine -> 4-nitroaniline + 5-L-glutamylglycylglycine [Nakayama 1984]; GSH + L-glutamine -> ? [Nakayama 1984]; GSH + L-Phe -> ? [Nakayama 1984]; L-Glu-4-nitroanilide + glutathione -> 4-nitroaniline + 5-L-glutamyl-glutathione [Nakayama 1984]
Inhibitors (-) in Proteus mirabilis: 6-diazo-5-oxo-L-norleucine [Nakayama 1984]; Aminooxyacetate (hydrolase reaction) [Nakayama 1984]; beta-chloro-L-alanine [Nakayama 1984]; glutathione (no inhibition) [Nakayama 1984]; glycine (weak) [Nakayama 1984]; Hg2+ [Nakayama 1984]; iodoacetamide [Nakayama 1984]; iodoacetate (weak) [Nakayama 1984]; L- or D-Serine/borate (L-serine/borate, not D-serine/borate) [Nakayama 1984]; L-alanine [Nakayama 1984]; L-glutamine (not D-) [Nakayama 1984]; inhibition by diverse amino acids, overview [Nakayama 1984]; N-ethylmaleimide (no inhibition) [Nakayama 1984]; p-chloromercuribenzoate (no inhibition) [Nakayama 1984]
KM in Proteus mirabilis: 0.033 mM for glutathione (hydrolase reaction) [Nakayama 1984]; 0.13-0.18 mM for L-Glu-4-nitroanilide (with GSH) [Nakayama 1984]; 0.18 mM for glutathione (transpeptidation) [Nakayama 1984]; 0.31 mM for L-Glu-4-nitroanilide (hydrolase reaction) [Nakayama 1984]; 0.4 mM for L-Glu-4-nitroanilide (transpeptidation) [Nakayama 1984]; 2.9-2.96 mM for glycylglycine [Nakayama 1984]; 10 mM for L-glutamine (hydrolase reaction) [Nakayama 1984]; 32 mM for L-Phe [Nakayama 1984]
Specific activity in Proteus mirabilis: 16 µmol/min/mg (purified enzyme) [Nakayama 1984]
Subunits in Proteus mirabilis: dimer (1 * 47000 + 1 * 28000, SDS-PAGE) [Nakayama 1984]
Molecular weight in Proteus mirabilis: 28000 Da (1 * 47000 + 1 * 28000, SDS-PAGE) [Nakayama 1984]; 47000 Da (1 * 47000 + 1 * 28000, SDS-PAGE) [Nakayama 1984]; 80000 Da (gel filtration) [Nakayama 1984]
pH optimum in Proteus mirabilis: 6 (hydrolase reaction) [Nakayama 1984]; 7.5-8 (transpeptidation) [Nakayama 1984]
Temperature optimum in Proteus mirabilis: 37 °C (assay at) [Nakayama 1984]
pH stability in Proteus mirabilis: 4 (50% loss of activity after 60 min, 37°C) [Nakayama 1984]; 5-9 (at least 60 min stable, 37°C) [Nakayama 1984]; 10 (50% loss of activity after 60 min, 37°C) [Nakayama 1984]
Thermal stability in Proteus mirabilis: 40 °C (10% loss of activity within 10 min) [Nakayama 1984]; 45 °C (37% loss of activity within 10 min) [Nakayama 1984]; 50 °C (95% loss of activity within 10 min) [Nakayama 1984]
Storage in Proteus mirabilis: 4°C, crystalline, at least 3 months [Nakayama 1984]
Crystal structure in Proteus mirabilis: ammonium sulfate precipitation, refrigerator, 2 weeks [Nakayama 1984]
Reaction and mechanism in Sus scrofa: a (5-L-glutamyl)-peptide + an amino acid = a peptide + a 5-L-glutamyl amino acid (ping-pong bi bi mechanism) [Nakamura 1981]; a (5-L-glutamyl)-peptide + an amino acid = a peptide + a 5-L-glutamyl amino acid (kinetic study) [Írning 1982, Bernström 1982]; a (5-L-glutamyl)-peptide + an amino acid = a peptide + a 5-L-glutamyl amino acid (mechanism) [Bernström 1982]
Substrates and products in Sus scrofa: (5-L-glutamyl)-peptide + acceptor + H+ -> peptide + 5-L-glutamyl amino acid [Nakamura 1981]; 5-L-glutamyl-4-nitroanilide + citrulline -> 4-nitroaniline + 5-L-glutamyl-citrulline [Nakamura 1981]; 5-L-glutamyl-4-nitroanilide + glycylglycine -> 4-nitroaniline + 5-L-glutamylglycylglycine [Nakamura 1981]; 5-L-glutamyl-4-nitroanilide + L-glutamine -> 4-nitroaniline + 5-L-glutamyl-L-glutamine [Nakamura 1981]; 5-L-glutamyl-4-nitroanilide + L-methionine -> 4-nitroaniline + 5-L-glutamyl-L-methionine [Nakamura 1981]; glutathione + acceptor -> cysteinylglycine + 5-L-glutamyl-acceptor [Nakamura 1981, Leibach 1968]; (5-L-glutamyl)-peptide + acceptor + H+ -> peptide + 5-L-glutamyl amino acid (donor: 5-L-Glu-naphthylamide) [Leibach 1968]; (5-L-glutamyl)-peptide + acceptor + H+ -> peptide + 5-L-glutamyl amino acid (donor: leukotriene C) [Írning 1982, Bernström 1982]; 5-L-glutamyl-4-nitroanilide + 5-L-glutamyl-4-nitroanilide -> 5-L-glutamyl-5-L-glutamyl-4-nitroanilide + 4-nitroaniline [Írning 1982]; glutathione + glutathione -> L-cysteinylglycine + 5-glutamyl-glutathione (autotranspeptidation) [Írning 1982]; glutathione + leukotriene D -> cysteinylglycine + leukotriene C [Írning 1982, Bernström 1982]; leukotriene C4 + acceptor -> leukotriene D4 + glutamyl-acceptor [Írning 1982]; (5-L-glutamyl)-peptide + acceptor + H+ -> peptide + 5-L-glutamyl amino acid (donors: 5-ethyl-Glu and beta-benzyl-Glu, hydrolyzed by pig enzyme) [Bernström 1982]; (5-L-glutamyl)-peptide + acceptor + H+ -> peptide + 5-L-glutamyl amino acid (donors: ophthalmic acid, poly-5-Glu-derivatives, L-5-Glu-7-amino-4-methylcoumarin) [Bernström 1982]; (5-L-glutamyl)-peptide + acceptor + H+ -> peptide + 5-L-glutamyl amino acid (Glu-donor is GSH) [Bernström 1982]; (5-L-glutamyl)-peptide + acceptor + H+ -> peptide + 5-L-glutamyl amino acid (donor: glutathione disulfide) [Bernström 1982]; (5-L-glutamyl)-peptide + acceptor + H+ -> peptide + 5-L-glutamyl amino acid (donor: S-acetophenoneglutathione) [Bernström 1982]; 5-L-glutamyl-4-nitroanilide + L-cystine -> 4-nitroaniline + 5-L-glutamyl-L-cystine (best acceptor) [Bernström 1982]; 5-L-glutamyl-7-amido-4-methylcoumarin + glycylglycine -> 7-amino-4-methylcoumarin + 5-L-glutamyl-glycylglycine [Bernström 1982]; glutathione + acceptor -> cysteinylglycine + 5-L-glutamyl-acceptor (best donor) [Bernström 1982]; leukotriene C4 + acceptor -> leukotriene D4 + glutamyl-acceptor (i.e. glutathione containing derivative of arachidonic acid, acceptors are H2O, amino acids or dipeptides) [Bernström 1982]
Activators (+) in Sus scrofa: Free bile acids (activation) [Bernström 1982]; Maleate [Bernström 1982]
Inhibitors (-) in Sus scrofa: glycylglycine (high concentration, with L-Glu-4-nitroanilide, not glutathione as donor) [Nakamura 1981]; Mg2+ (above 0.1 M) [Nakamura 1981]; Na+ (above 0.1 M) [Nakamura 1981]; L- or D-Serine/borate [Írning 1982]; L- or D-Serine/borate (transition-state inhibitor) [Bernström 1982]; L-(alphaS,5S)-alpha-amino-3-chloro-4,5-dihydro-5-isoxazolacetic acid (i.e. acivicin; strong, irreversible, reacts with glutamyl binding site) [Bernström 1982]; Phenobarbital [Bernström 1982]; Thiobarbituric acid [Bernström 1982]
KM in Sus scrofa: kinetic study [Írning 1982, Bernström 1982]; 0.0056 mM for leukotriene C [Írning 1982]; 0.0057 mM for glutathione [Írning 1982]
Localisation in Sus scrofa: membrane [Nakamura 1981, Bernström 1982]; extracellular (extrinsic to plasma membrane) [Írning 1982]; membrane (extrinsic to plasma membrane) [Írning 1982]
Source tissue in Sus scrofa: intestine [Nakamura 1981]; small intestine [Nakamura 1981]; kidney [Leibach 1968, Írning 1982, Bernström 1982]
Molecular weight in Sus scrofa: 80000 Da (sucrose density gradient centrifugation) [Leibach 1968]
Temperature optimum in Sus scrofa: 37 °C (assay at) [Írning 1982, Bernström 1982]
Purification in Sus scrofa: solubilized with ficin [Leibach 1968]
Substrates and products in Morchella esculenta: (5-L-glutamyl)-peptide + acceptor + H+ -> peptide + 5-L-glutamyl amino acid (concurrent reaction: hydrolase reaction with H2O as acceptor) [Moriguchi 1986]; (5-L-glutamyl)-peptide + acceptor + H+ -> peptide + 5-L-glutamyl amino acid (donors are Glu, alpha-L-Glu-L-Ala) [Moriguchi 1986]; (5-L-glutamyl)-peptide + acceptor + H+ -> peptide + 5-L-glutamyl amino acid (concurrent reaction: autotranspeptidation with another donor molecule as acceptor) [Moriguchi 1986]; (5-L-glutamyl)-peptide + acceptor + H+ -> peptide + 5-L-glutamyl amino acid (Glu-donor is GSH) [Moriguchi 1986]; (5-L-glutamyl)-peptide + acceptor + H+ -> peptide + 5-L-glutamyl amino acid (donor: glutathione disulfide) [Moriguchi 1986]; (5-L-glutamyl)-peptide + acceptor + H+ -> peptide + 5-L-glutamyl amino acid (donor specificity, overview) [Moriguchi 1986]; 5-L-glutamyl-4-nitroanilide + glycine -> 4-nitroaniline + 5-L-glutamyl-glycine [Moriguchi 1986]; 5-L-glutamyl-4-nitroanilide + glycylglycine -> 4-nitroaniline + 5-L-glutamylglycylglycine [Moriguchi 1986]; 5-L-glutamyl-4-nitroanilide + L-alanine -> 4-nitroaniline + 5-L-glutamyl-L-alanine [Moriguchi 1986]; 5-L-glutamyl-4-nitroanilide + L-aspartate -> 4-nitroaniline + 5-L-glutamyl-L-aspartate [Moriguchi 1986]; 5-L-glutamyl-4-nitroanilide + L-cysteine -> 4-nitroaniline + 5-L-glutamyl-L-cysteine [Moriguchi 1986]; 5-L-glutamyl-4-nitroanilide + L-glutamate -> 4-nitroaniline + 5-L-glutamyl-L-glutamate [Moriguchi 1986]; 5-L-glutamyl-4-nitroanilide + L-glutamine -> 4-nitroaniline + 5-L-glutamyl-L-glutamine [Moriguchi 1986]; 5-L-glutamyl-4-nitroanilide + L-isoleucine -> 4-nitroaniline + 5-L-glutamyl-L-isoleucine [Moriguchi 1986]; 5-L-glutamyl-4-nitroanilide + L-lysine -> 4-nitroaniline + 5-L-glutamyl-L-lysine [Moriguchi 1986]; 5-L-glutamyl-4-nitroanilide + L-methionine -> 4-nitroaniline + 5-L-glutamyl-L-methionine [Moriguchi 1986]; 5-L-glutamyl-4-nitroanilide + L-phenylalanine -> 4-nitroaniline + 5-L-glutamyl-L-phenylalanine [Moriguchi 1986]; 5-L-glutamyl-4-nitroanilide + L-proline -> 4-nitroaniline + 5-L-glutamyl-L-proline [Moriguchi 1986]; 5-L-glutamyl-4-nitroanilide + L-serine -> 4-nitroaniline + 5-L-glutamyl-L-serine [Moriguchi 1986]; 5-L-glutamyl-4-nitroanilide + L-threonine -> 4-nitroaniline + 5-L-glutamyl-L-threonine [Moriguchi 1986]; 5-L-glutamyl-4-nitroanilide + L-tryptophan -> 4-nitroaniline + 5-L-glutamyl-L-tryptophan [Moriguchi 1986]; 5-L-glutamyl-4-nitroanilide + L-valine -> 4-nitroaniline + 5-L-glutamyl-L-valine [Moriguchi 1986]
Substrates and products in Morchella esculenta: 5-L-glutamyl-cis-3-amino-L-proline + acceptor -> 5-L-glutamyl-acceptor + cis-3-amino-L-proline [Moriguchi 1986]
Metals and ions in Morchella esculenta: Ca2+ (not hydrolase) [Moriguchi 1986]; K+ (not hydrolase) [Moriguchi 1986]; Mg2+ (not hydrolase) [Moriguchi 1986]; Na+ (not hydrolase) [Moriguchi 1986]
Activators (+) in Morchella esculenta: Maleate (no stimulation) [Moriguchi 1986]; phosphate, arsenate, carbonate [Moriguchi 1986]
Inhibitors (-) in Morchella esculenta: L- or D-Serine/borate [Moriguchi 1986]; p-chloromercuribenzoate (no inhibition) [Moriguchi 1986]
KM in Morchella esculenta: hydrolysis data [Moriguchi 1986]
Source tissue in Morchella esculenta: mycelium [Moriguchi 1986]
Post-translational modification in Morchella esculenta: glycoprotein [Moriguchi 1986]
Molecular weight in Morchella esculenta: 102000 Da (isoform III, gel filtration) [Moriguchi 1986]; 155000 Da (isoform I, gel filtration) [Moriguchi 1986]; 219000 Da (isoform II, gel filtration) [Moriguchi 1986]
pH optimum in Morchella esculenta: 8.2 (transpeptidation, isoform II and III) [Moriguchi 1986]; 8.6 (transpeptidation, isoform I) [Moriguchi 1986]; 8.6-9 (hydrolase reaction, isoform III) [Moriguchi 1986]; 9 (hydrolase reaction, isoform II) [Moriguchi 1986]; 9-9.2 (hydrolase reaction, isoform I) [Moriguchi 1986]
Stability in Morchella esculenta: dilution inactivates [Moriguchi 1986]; glycerol, 5% v/v, stabilizes [Moriguchi 1986]
Storage in Morchella esculenta: -20°C, crude, at least 1 year [Moriguchi 1986]
Purification in Morchella esculenta: partial, 3 isoforms [Moriguchi 1986]
Natural substrates and products in Allium cepa: the enzyme is unlikely to function as a gamma-glutamyl hydrolase in vivo. It is possible that it could catalyze transpeptidation of precursors such as S-methyl glutathione during S-alkyl cysteine sulfoxide biosynthesis [Shaw 2005b]
Substrates and products in Allium cepa: 5-L-glutamyl-4-nitroanilide + H2O -> 4-nitroaniline + Glu [Shaw 2005a]; 5-L-glutamyl-4-nitroanilide + L-Met -> 4-nitroaniline + 5-L-glutamyl-L-Met [Shaw 2005a]; the transpeptidase activity of BlGGT towards the acceptor substrate is evaluated using the chromophoric substrate, L-gamma-Glu-4-NA, as a gamma-glutamyl donor, quantitative measurement of release of 4-nitroaniline [Sun 2019]
Metals and ions in Allium cepa: no significant effect by Mn2+, Zn2+, Ca2+, and Mg2+ at 2 mM [Sun 2019]
Activators (+) in Allium cepa: L-lysine [Sun 2019]; L-proline [Sun 2019]
Inhibitors (-) in Allium cepa: 2-carboxypropylglutathione [Shaw 2005a]; gamma-glutamyl trans-S-1-propenyl cysteine sulfoxide (uncompetitive) [Shaw 2005a]; GSH [Shaw 2005a]; S-methyl glutathione [Shaw 2005a]; S-propyl glutathione [Shaw 2005a]; Cu2+ (at 2 mM) [Sun 2019]; D-glucose [Sun 2019]; L-aspartic acid [Sun 2019]
Ki in Allium cepa: 0.0164 mM for GSH [Shaw 2005a]; 0.0233 mM for S-methyl glutathione [Shaw 2005a]; 0.0679 mM for S-propyl glutathione [Shaw 2005a]; 0.1137 mM for 2-carboxypropylglutathione [Shaw 2005a]
KM in Allium cepa: 12 mM for 5-L-glutamyl-4-nitroanilide [Shaw 2005a]
Specific activity in Allium cepa: 11.29 µmol/min/mg (isoform I) [Shaw 2005a]
Function in Allium cepa: physiological function (gamma-glutamyltranspeptidases (GGTs) catalyze the transfer of gamma-glutamyl groups from gamma-glutamylpeptides to other peptides, amino acids, or water) [Sun 2019]
Localisation in Allium cepa: membrane (associated to) [Shaw 2005a]; membrane (associated) [Shaw 2005b]
Source tissue in Allium cepa: bulb (sprouting) [Shaw 2005a, Shaw 2005b]; leaf [Shaw 2005b]; root [Shaw 2005b]; bulb [Sun 2019]
Post-translational modification in Allium cepa: glycoprotein [Shaw 2005b]
Subunits in Allium cepa: heterodimer (probably has heterodimer structure with the larger subunit of 38900 Da) [Shaw 2005b]; x * 55000 + x * 22000, SDS-PAGE [Sun 2019]
pH optimum in Allium cepa: 7 (transpeptidation) [Shaw 2005a]; 9 (hydrolysis) [Shaw 2005a]; 7 [Sun 2019]
pH range in Allium cepa: 3-11 (active at, inactive below, profile overview) [Sun 2019]
Temperature optimum in Allium cepa: 50 °C [Sun 2019]
Temperature range in Allium cepa: 30-75 °C (active at, inactive above, profile overview) [Sun 2019]
Cloning in Allium cepa: full-length coding region [Shaw 2005a]
Purification in Allium cepa: native enzyme from bulbs by ammonium sulfate fractionation, hydrophobic interaction chromatography, and gel filtration [Sun 2019]
Natural substrates and products in Solanum lycopersicum: (5-L-glutamyl)-peptide + acceptor + H+ -> peptide + 5-L-glutamyl amino acid (concurrent reactions: autotranspeptidation with another donor molecule as acceptor, and hydrolase reaction with H2O as acceptor) [Martin 2000]; glutathione + an amino acid -> L-cysteinylglycine + a 5-L-glutamyl-amino acid [Martin 2000]
Substrates and products in Solanum lycopersicum: (5-L-glutamyl)-peptide + acceptor + H+ -> peptide + 5-L-glutamyl amino acid (concurrent reaction: hydrolase reaction with H2O as acceptor) [Martin 2000]; (5-L-glutamyl)-peptide + acceptor + H+ -> peptide + 5-L-glutamyl amino acid (donor: glutathione S-conjugates) [Martin 2000]; (5-L-glutamyl)-peptide + acceptor + H+ -> peptide + 5-L-glutamyl amino acid (alpha-aminoisobutyric acid is no donor) [Martin 2000]; (5-L-glutamyl)-peptide + acceptor + H+ -> peptide + 5-L-glutamyl amino acid (acceptor specificity, overview) [Martin 2000]; (5-L-glutamyl)-peptide + acceptor + H+ -> peptide + 5-L-glutamyl amino acid (Glu-donor is GSH) [Martin 2000]; (5-L-glutamyl)-peptide + acceptor + H+ -> peptide + 5-L-glutamyl amino acid (donor: glutathione disulfide) [Martin 2000]; (5-L-glutamyl)-peptide + acceptor + H+ -> peptide + 5-L-glutamyl amino acid (donor specificity, overview) [Martin 2000]; (5-L-glutamyl)-peptide + acceptor + H+ -> peptide + 5-L-glutamyl amino acid (acceptors: L-methionine, L-tryptophan, L-alanine, 1-aminocyclopropane-1-carboxylic acid, glutathione) [Martin 2000]; 5-L-glutamyl-4-nitroanilide + H2O -> 4-nitroaniline + L-glutamate (hydrolase reaction) [Martin 2000]; glutathione + 1-aminocyclopropane-1-carboxylic acid -> L-cysteinylglycine + 5-L-glutamyl-1-aminocyclopropane-1-carboxylic acid (isoforms I and II) [Martin 2000]; glutathione + H2O -> L-cysteinylglycine + L-glutamate (hydrolase reaction, concurrent to (auto-)transpeptidation) [Martin 2000]; L-Glu-4-nitroanilide + glutathione -> 4-nitroaniline + 5-L-glutamyl-glutathione [Martin 2000]
Metals and ions in Solanum lycopersicum: Ca2+ (no effect) [Martin 2000]; K+ (no effect) [Martin 2000]; Mg2+ (no effect) [Martin 2000]; no effects by MnCl2, CoCl2, ZnCl2 [Martin 2000]; Na+ (no effect) [Martin 2000]
Activators (+) in Solanum lycopersicum: no effects by KCl, KNO3, KBr, NaCl, CaCl2, MgCl2, MnCl2, CoCl2, ZnCl2, DTT, EDTA [Martin 2000]
Inhibitors (-) in Solanum lycopersicum: not affected by KCl, KNO3, KBr, NaCl, CaCl2, MgCl2, MnCl2, CoCl2, ZnCl2, DTT, EDTA [Martin 2000]
KM in Solanum lycopersicum: biphasic kinetics in transpeptidase reaction with 1-aminocyclopropane-1-carboxylic acid as acceptor, Km-values [Martin 2000]; 0.09 mM for glutathione (isoform II) [Martin 2000]; 0.11 mM for glutathione (isoform I) [Martin 2000]; 1.7 mM for L-Glu-4-nitroanilide (isoform I, hydrolase reaction) [Martin 2000]; 2.1 mM for L-Glu-4-nitroanilide (isoform II, hydrolase reaction) [Martin 2000]
Specific activity in Solanum lycopersicum: 8.175 µmol/min/mg (purified isoform II, transpeptidation) [Martin 2000]; 13.41 µmol/min/mg (purified isoform I, transpeptidation) [Martin 2000]; 17.37 µmol/min/mg (purified isoform II, hydrolase reaction) [Martin 2000]; 24.03 µmol/min/mg (purified isoform I, hydrolase reaction) [Martin 2000]
Localisation in Solanum lycopersicum: membrane [Martin 2000]; peripheral membrane protein (isoforms I and II) [Martin 2000]
Source tissue in Solanum lycopersicum: pericarp (2 isoforms I and II) [Martin 2000]
Post-translational modification in Solanum lycopersicum: glycoprotein (isoforms I and II) [Martin 2000]; glycoprotein (binding of concanavalin A) [Martin 2000]
Subunits in Solanum lycopersicum: monomer (1 * 43000, isoforms I and II, SDS-PAGE) [Martin 2000]
Molecular weight in Solanum lycopersicum: 43000 Da (gel filtration) [Martin 2000]
pH optimum in Solanum lycopersicum: 7-9 (hydrolysis and transpeptidation, isoforms I and II) [Martin 2000]
Purification in Solanum lycopersicum: 2 isoforms I and II [Martin 2000]
Substrates and products in Penicillium roqueforti: (5-L-glutamyl)-peptide + acceptor + H+ -> peptide + 5-L-glutamyl amino acid (concurrent reaction: hydrolase reaction with H2O as acceptor) [Tomita 1990]; (5-L-glutamyl)-peptide + acceptor + H+ -> peptide + 5-L-glutamyl amino acid (concurrent reaction: autotranspeptidation with another donor molecule as acceptor) [Tomita 1990]; (5-L-glutamyl)-peptide + acceptor + H+ -> peptide + 5-L-glutamyl amino acid (acceptor specificity, overview) [Tomita 1990]; 5-L-glutamyl-4-nitroanilide + glycine -> 4-nitroaniline + 5-L-glutamyl-glycine [Tomita 1990]; 5-L-glutamyl-4-nitroanilide + glycylglycine -> 4-nitroaniline + 5-L-glutamylglycylglycine [Tomita 1990]; 5-L-glutamyl-4-nitroanilide + L-alanine -> 4-nitroaniline + 5-L-glutamyl-L-alanine [Tomita 1990]; 5-L-glutamyl-4-nitroanilide + L-arginine -> 4-nitroaniline + 5-L-glutamyl-L-arginine [Tomita 1990]; 5-L-glutamyl-4-nitroanilide + L-asparagine -> 4-nitroaniline + 5-L-glutamyl-L-asparagine [Tomita 1990]; 5-L-glutamyl-4-nitroanilide + L-aspartate -> 4-nitroaniline + 5-L-glutamyl-L-aspartate [Tomita 1990]; 5-L-glutamyl-4-nitroanilide + L-cysteine -> 4-nitroaniline + 5-L-glutamyl-L-cysteine [Tomita 1990]; 5-L-glutamyl-4-nitroanilide + L-cystine -> 4-nitroaniline + 5-L-glutamyl-L-cystine [Tomita 1990]; 5-L-glutamyl-4-nitroanilide + L-glutamate -> 4-nitroaniline + 5-L-glutamyl-L-glutamate [Tomita 1990]; 5-L-glutamyl-4-nitroanilide + L-histidine -> 4-nitroaniline + 5-L-glutamyl-L-histidine [Tomita 1990]; 5-L-glutamyl-4-nitroanilide + L-isoleucine -> 4-nitroaniline + 5-L-glutamyl-L-isoleucine [Tomita 1990]; 5-L-glutamyl-4-nitroanilide + L-leucine -> 4-nitroaniline + 5-L-glutamyl-L-leucine [Tomita 1990]; 5-L-glutamyl-4-nitroanilide + L-lysine -> 4-nitroaniline + 5-L-glutamyl-L-lysine [Tomita 1990]; 5-L-glutamyl-4-nitroanilide + L-phenylalanine -> 4-nitroaniline + 5-L-glutamyl-L-phenylalanine [Tomita 1990]; 5-L-glutamyl-4-nitroanilide + L-serine -> 4-nitroaniline + 5-L-glutamyl-L-serine [Tomita 1990]; 5-L-glutamyl-4-nitroanilide + L-tryptophan -> 4-nitroaniline + 5-L-glutamyl-L-tryptophan [Tomita 1990]; 5-L-glutamyl-4-nitroanilide + L-valine -> 4-nitroaniline + 5-L-glutamyl-L-valine [Tomita 1990]; L-Glu-4-nitroanilide + glutathione -> 4-nitroaniline + 5-L-glutamyl-glutathione [Tomita 1990]
Inhibitors (-) in Penicillium roqueforti: Pb2+ [Tomita 1990]
KM in Penicillium roqueforti: 0.005-0.0068 mM for L-Glu-4-nitroanilide (hydrolase reaction) [Tomita 1990]; 0.0068 mM for L-Glu-4-nitroanilide (hydrolase reaction) [Tomita 1990]; 0.13-0.18 mM for L-Glu-4-nitroanilide [Tomita 1990]; 48 mM for glycylglycine [Tomita 1990]
Specific activity in Penicillium roqueforti: 8.9 µmol/min/mg (purified enzyme) [Tomita 1990]
Source tissue in Penicillium roqueforti: cell culture [Tomita 1990]; Koji culture (solid culture on wheat bran) [Tomita 1990]; mycelium [Tomita 1990]
Subunits in Penicillium roqueforti: dimer (1 * 66000 + 1 * 55000, SDS-PAGE) [Tomita 1990]
Molecular weight in Penicillium roqueforti: 55000 Da (1 * 66000 + 1 * 55000, SDS-PAGE) [Tomita 1990]; 66000 Da (1 * 66000 + 1 * 55000, SDS-PAGE) [Tomita 1990]; 120000 Da (gel filtration) [Tomita 1990]
pH optimum in Penicillium roqueforti: 8-9 [Tomita 1990]
Temperature optimum in Penicillium roqueforti: 45 °C [Tomita 1990]
pH stability in Penicillium roqueforti: 6-9 (stable) [Tomita 1990]
Thermal stability in Penicillium roqueforti: 4-30 °C (at least 10 min stable) [Tomita 1990]
Natural substrates and products in Equus caballus: a (5-L-glutamyl)-peptide + an amino acid -> a peptide + a 5-L-glutamyl amino acid [Milito 2019]
Substrates and products in Equus caballus: gamma-glutamyl-D,L-phenylthioglycylglycine + acceptor -> gamma-glutamyl-acceptor + alpha-phenylthioglycyl-glycine [Vergauwen 2009]; a (5-L-glutamyl)-peptide + an amino acid -> a peptide + a 5-L-glutamyl amino acid [Milito 2019]; L-gamma-glutamyl-4-nitroanilide + glycylglycine -> 4-nitroaniline + 5-L-glutamyl-glycylglycine [Milito 2019]
Inhibitors (-) in Equus caballus: glutathione disulfide [Vergauwen 2009]; S-(4-nitrobenzyl)glutathione [Vergauwen 2009]; S-hexylglutathione [Vergauwen 2009]; S-Methylglutathione [Vergauwen 2009]; (2S)-2-amino-2-[(5S)-3-chloro-4,5-dihydro-1,2-oxazol-5-yl]acetic acid i.e. acivicin [Milito 2019]; 5-thiohistidine 50% inhibition at 0.015 mM, mechanism of 5-thio driven inhibition of GGT, overview. Reversible inhibition mechanism [Milito 2019]; 6-diazo-5-oxo-L-norleucine i.e. DON, irreversible inhibition 50% inhibition at 0.282 mM [Milito 2019]; ergothioneine a natural trimethyl-2-thiohistidine, 50% inhibition at 0.297 mM. Reversible inhibition mechanism [Milito 2019]; identification of ovothiols, 5(NPi)-methyl-thiohistidines of marine origin, as non-competitive-like inhibitors of GGT that are more potent than the GGT inhibitor, 6-diazo-5-oxo-L-norleucine (DON). Interactions of 5-thiohistidines with enzyme GGT by molecular docking analysis and comparison with ergothioneine (a natural trimethyl-2-thiohistidine), physiological substrate glutathione, and DON inhibitor, overview. No inhibition by DTT [Milito 2019]; O-diazoacetyl-L-serine i.e. azaserine [Milito 2019]; ovothiol A noncompetitive inhibition, 50% inhibition at 0.016 mM [Milito 2019]
Ki in Equus caballus: 0.00774 mM for S-(4-nitrobenzyl)glutathione (pH 7.5, 22°C) [Vergauwen 2009]; 0.0079 mM for S-Methylglutathione (pH 7.5, 22°C) [Vergauwen 2009]; 0.00865 mM for glutathione disulfide (pH 7.5, 22°C) [Vergauwen 2009]; 0.0103 mM for S-hexylglutathione (pH 7.5, 22°C) [Vergauwen 2009]
KM in Equus caballus: 11.3 mM for gamma-glutamyl-D,L-phenylthioglycylglycine (pH 7.5, 22°C) [Vergauwen 2009]
Function in Equus caballus: physiological function gamma-glutamyl transpeptidase (GGT) is a cell surface enzyme involved in glutathione metabolism and maintenance of redox homeostasis. High expression of GGT on tumor cells is associated with an increase of cell proliferation and resistance against chemotherapy. GGT catalyzes the cleavage of gamma-glutamyl compounds and the transfer of the gamma-glutamyl group to an acceptor substrate by a ping-pong mechanism. GSH, the most common physiological substrate of GGT, acts as the gamma-glutamyl donor in the initial reaction of hydrolysis (EC 3.4.19.13) [Milito 2019]
Localisation in Equus caballus: cell surface [Milito 2019]
Source tissue in Equus caballus: kidney [Vergauwen 2009, Milito 2019]; commercial preparation kidney enzyme [Milito 2019]
Temperature optimum in Equus caballus: 37 assay at [Milito 2019]
Application in Equus caballus: analysis (simple, robust and highly sensitive assay based on an alpha-phenylthio-containing glutathione peptide mimic gamma-glutamyl-D,L-phenylthioglycylglycine that eliminates thiophenol upon GGT-catalyzed hydrolysis of the c-glutamyl peptide bond) [Vergauwen 2009]
KM (mM) in Equus caballus: Michaelis-Menten kinetics [Milito 2019]; 0.007 glycylglycine pH 7.4, 37°C [Milito 2019]; 0.021 L-gamma-glutamyl-4-nitroanilide pH 7.4, 37°C [Milito 2019]
pH Optimum in Equus caballus: 7.4 assay at [Milito 2019]
Ki (mM) in Equus caballus: inhibition kinetics [Milito 2019]; 0.007 ovothiol A versus L-gamma-glutamyl-4-nitroanilide, pH 7.4, 37°C [Milito 2019]; 0.021 ovothiol A versus glycylglycine, pH 7.4, 37°C [Milito 2019]
Substrates and products in Picrophilus torridus: gamma-L-glutamyl-4-nitroanilide + Gly-Gly -> 4-nitroaniline + gamma-L-glutamyl-Gly-Gly (the enzyme also catalyzes the hydrolase reaction: gamma-L-glutamyl-4-nitroanilide + H2O = L-glutamate + 4-nitroaniline) [Rajput 2012]
Inhibitors (-) in Picrophilus torridus: 6-diazo-4 oxonorleucine (1 mM, complete inhibition of hydrolysis of gamma-L-glutamyl-4-nitroanilide) [Rajput 2012]; azaserine (1 mM, complete inhibition of hydrolysis of gamma-L-glutamyl-4-nitroanilide) [Rajput 2012]; Cu2+ [Rajput 2012]; the enzyme retains more than 90% of the gamma-L-glutamyl-4-nitroanilide hydrolase activity in the presence of most of divalent cations like Ba2+, Ca2+, Co2+, Cd2+, Fe2+, Hg2+, Mg2+, Mn2+ and Zn2+. The enzyme retains more than 90% of the gamma-L-glutamyl-4-nitroanilide hydrolase activity in the presence of 10 mM chelating agents like EDTA, EGTA and 1,10-phenanthroline and is not inhibited by N-bromosuccinimide and iodoacetic acid. Reducing agents like dithiothreitol and 2-mercaptoethanol have no significant effect on the activity [Rajput 2012]; Ni2+ [Rajput 2012]; phenylmethylsulfonyl fluoride (1 mM, complete inhibition of hydrolysis of gamma-L-glutamyl-4-nitroanilide) [Rajput 2012]
KM in Picrophilus torridus: 0.0143 mM for gamma-L-glutamyl-4-nitroanilide (pH 7.0, temperature not specified in the publication, hydrolytic activity, mutant enzyme H368S) [Rajput 2012]; 0.025 mM for gamma-L-glutamyl-4-nitroanilide (pH 7.0, temperature not specified in the publication, transpeptidase activity with Gly-Gly as acceptor, mutant enzyme H368S) [Rajput 2012]; 0.025 mM for gamma-L-glutamyl-4-nitroanilide (pH 7.0, temperature not specified in the publication, transpeptidase activity with Gly-Gly as acceptor, mutant enzyme Y327N) [Rajput 2012]; 0.067 mM for gamma-L-glutamyl-4-nitroanilide (pH 7.0, temperature not specified in the publication, hydrolytic activity, mutant enzyme Y327N) [Rajput 2012]; 0.1 mM for gamma-L-glutamyl-4-nitroanilide (pH 7.0, temperature not specified in the publication, hydrolytic activity, wild-type enzyme) [Rajput 2012]
kcat/KM in Picrophilus torridus: 25 mM-1 s-1 for gamma-L-glutamyl-4-nitroanilide (pH 7.0, temperature not specified in the publication, hydrolytic activity, mutant enzyme Y327N) [Rajput 2012]; 39.3 mM-1 s-1 for gamma-L-glutamyl-4-nitroanilide (pH 7.0, temperature not specified in the publication, hydrolytic activity, wild-type enzyme) [Rajput 2012]; 101 mM-1 s-1 for gamma-L-glutamyl-4-nitroanilide (pH 7.0, temperature not specified in the publication, hydrolytic activity, mutant enzyme H368S) [Rajput 2012]; 172.8 mM-1 s-1 for gamma-L-glutamyl-4-nitroanilide (pH 7.0, temperature not specified in the publication, transpeptidase activity with Gly-Gly as acceptor, mutant enzyme H368S) [Rajput 2012]; 182.3 mM-1 s-1 for gamma-L-glutamyl-4-nitroanilide (pH 7.0, temperature not specified in the publication, transpeptidase activity with Gly-Gly as acceptor, mutant enzyme Y327N) [Rajput 2012]
Variants in Picrophilus torridus: H369N (mutation introduces significant transpeptidase activity. Mutation results in lowering of KM in hydrolysis of gamma-L-glutamyl-4-nitroanilide and in decline in hydrolytic rate) [Rajput 2012]; R346A (mutation results in lowering of KM in hydrolysis of gamma-L-glutamyl-4-nitroanilide and in decline in hydrolytic rate) [Rajput 2012]; R346E (mutation results in lowering of KM in hydrolysis of gamma-L-glutamyl-4-nitroanilide and in decline in hydrolytic rate) [Rajput 2012]; Y327E (mutation results in lowering of KM in hydrolysis of gamma-L-glutamyl-4-nitroanilide and in decline in hydrolytic rate) [Rajput 2012]; Y327N (mutation introduces significant transpeptidase activity. Mutation results in lowering of KM in hydrolysis of gamma-L-glutamyl-4-nitroanilide and in decline in hydrolytic rate. The mutant enzyme retains more than 90% transpeptidase activity in the presence of Ba2+, Ca2+, Cu2+, Mg2+, Mn2+, and Zn2+ and is completely inhibited by Cd2+, Co2+, Fe2+, Hg2+, Ni2+ and Pb2+) [Rajput 2012]; Y349D (mutation results in lowering of KM in hydrolysis of gamma-L-glutamyl-4-nitroanilide and in decline in hydrolytic rate) [Rajput 2012]
Subunits in Picrophilus torridus: heterodimer (1 * 17000 + 1 * 30000, SDS-PAGE) [Rajput 2012]
Molecular weight in Picrophilus torridus: 17000 Da (1 * 17000 + 1 * 30000, SDS-PAGE) [Rajput 2012]; 30000 Da (1 * 17000 + 1 * 30000, SDS-PAGE) [Rajput 2012]; 47000 Da (unprocessed precursor, SDS-PAGE) [Rajput 2012]
pH optimum in Picrophilus torridus: 7 (hydrolysis of gamma-L-glutamyl-4-nitroanilide) [Rajput 2012]
pH range in Picrophilus torridus: 4-9 (more than 40% of maximal activity, hydrolysis of gamma-glutamyl-4-nitroanilide) [Rajput 2012]
Temperature optimum in Picrophilus torridus: 55 °C (hydrolysis of gamma-L-glutamyl-4-nitroanilide) [Rajput 2012]
Temperature range in Picrophilus torridus: 40-60 °C (more than 40% of maximal activity, hydrolysis of gamma-L-glutamyl-4-nitroanilide) [Rajput 2012]
pH stability in Picrophilus torridus: 3-10 (25°C, 1 h, more than 50% residual activity) [Rajput 2012]
Thermal stability in Picrophilus torridus: 45 °C (24 h, no loss of gamma-L-glutamyl-4-nitroanilide hydrolase activity) [Rajput 2012]; 50 °C (t1/2: 1 h, gamma-L-glutamyl-4-nitroanilide hydrolase activity) [Rajput 2012]; 60 °C (t1/2: 30 min, gamma-L-glutamyl-4-nitroanilide hydrolase activity) [Rajput 2012]
Cloning in Picrophilus torridus: expression in Escherichia coli [Rajput 2012]

Enzyme: EC 2.3.2.2: gamma-glutamyltransferase.
Protein in Proteus mirabilis: studied in [Nakayama 1984]
Protein in Sus scrofa: studied in [Nakamura 1981, Leibach 1968, Írning 1982, Bernström 1982]
Protein in Morchella esculenta: 3 isoforms I, II and III [Moriguchi 1986]
Protein in Allium cepa: studied in [Shaw 2005a, Shaw 2005b]; Q6R2X1 (var. agrogatum) [Sun 2019]
Names used in Allium cepa: GGT [Shaw 2005a, Sun 2019]; gamma-glutamyltranspeptidase [Sun 2019]
Protein in Solanum lycopersicum: 2isoforms I and II [Martin 2000]
Names used in Solanum lycopersicum: gamma-GTase [Martin 2000]
Protein in Penicillium roqueforti: studied in [Tomita 1990]
Protein in Equus caballus: studied in [Vergauwen 2009]; GGT1 (E5G727) (GGT1) [Milito 2019]
Names used in Equus caballus: eqGGT [Milito 2019]; gamma-glutamyl transpeptidase [Milito 2019]; GGT [Milito 2019]; More cf. EC 3.4.19.13 [Milito 2019]
Protein in Picrophilus torridus: Q6KZT2 [Rajput 2012]
Names used in Picrophilus torridus: gamma-glutamyl transpeptidase [Rajput 2012]

References:
[Nakamura 1981] Nakamura, Y.; Kato, H.; Suzuki, F.; Nagata, Y. Some properties of gamma-glutamyltransferase from hog small intestine (1981), Biomed. Res., 2, 509-516.
[Leibach 1968] Leibach, F.H.; Binkley, F. gamma-Glutamyl transferase of swine kidney (1968), Arch. Biochem. Biophys., 127, 292-301.
[Írning 1982] Írning, L.; Hammarström, S. Kinetics of the conversion of leukotriene C by gamma-glutamyl transpeptidase (1982), Biochem. Biophys. Res. Commun., 106, 1304-1309.
[Bernström 1982] Bernström, K.; Orning, L.; Hammarström, S. gamma-Glutamyl transpeptidase, a leukotriene metabolizing enzyme (1982), Methods Enzymol., 86, 38-45.
[Nakayama 1984] Nakayama, R.; Kumagai, H.; Tochikura, T. Purification and properties of gamma-glutamyltranspeptidase from Proteus mirabilis (1984), J. Bacteriol., 160, 341-346.
[Tomita 1990] Tomita, K.; Yano, T.; Tsuchida, T.; Kumagai, H.; Tochikura, T. Purification and properties of gamma-glutamyltranspeptidase from Penicillium roqueforti IFO 4622 (1990), J. Ferment. Bioeng., 70, 128-130.
[Moriguchi 1986] Moriguchi, M.; Yamada, M.; Suenaga, S.; Tanaka, H.; Wakasugi, A.; Hatanaka, S.I. Partial purification and properties of gamma-glutamyltranspeptidase from mycelia of Morchella esculenta (1986), Arch. Microbiol., 144, 15-19.
[Martin 2000] Martin, M.N.; Slovin, J.P. Purified gamma-glutamyl transpeptidases from tomato exhibit high affinity for glutathione and glutathione S-conjugates (2000), Plant Physiol., 122, 1417-1426.
[Shaw 2005a] Shaw, M.L.; Pither-Joyce, M.D.; McCallum, J.A. Purification and cloning of a gamma-glutamyl transpeptidase from onion (Allium cepa) (2005), Phytochemistry, 66, 515-522.
[Shaw 2005b] Shaw, M.; Pither-Joyce, M.; McManus, M.; McCallum, J. Purification, characterization and cloning of onion gamma-glutamyl transpeptidase (2005), Acta Hortic., 688, 139-141.
[Vergauwen 2009] Vergauwen, B.; Dudycz, L.W.; Dansercoer, A.; Devreese, B. A direct spectrophotometric gamma-glutamyltransferase inhibitor screening assay targeting the hydrolysis-only mode (2009), Biochem. Biophys. Res. Commun., 380, 591-596.
[Rajput 2012] Rajput, R.; Verma, V.V.; Chaudhary, V.; Gupta, R. A hydrolytic gamma-glutamyl transpeptidase from thermo-acidophilic archaeon Picrophilus torridus: binding pocket mutagenesis and transpeptidation (2012), Extremophiles, 17, 29-41.
[Sun 2019] Sun, Y.; Hu, J.; Wang, W.; Zhang, B.; Shen, Y. Characterization of gamma-glutamyltranspeptidases from dormant garlic and onion bulbs (2019), Food Sci. Nutr., 7, 499-505 .
[Milito 2019] Milito, A.; Brancaccio, M.; Lisurek, M.; Masullo, M.; Palumbo, A.; Castellano, I. Probing the interactions of sulfur-containing histidine compounds with human gamma-glutamyl transpeptidase (2019), Mar. Drugs, 17, 650 .